A drug

Properties:
Formula: C47H48N8O6S2
Exact mass: 884.3138
Mol weight: 885.07

Efficacy:
Antiviral, NS5A inhibitor

Targets:
HCV NS5A

Pathways of the targets:
Viral genome structure (ko03230)
Viral replication (ko03240)
Hepatitis C (ko05160)

Class:
Antiviral
DG03198  Anti-HCV agent
DG01999  HCV NS5A inhibitor

This drug is Samatasvir (USAN/INN).
KEGG drug D10665

Classification:
Drug groups > Antiviral > DG03198  Anti-HCV agent > DG01999  HCV NS5A inhibitor
Antimicrobials > Antivirals > Genome replication inhibitor > HCV NS5A/NS5B inhibitor

Cross-references:
CAS: 1312547-19-5
PubChem: 254741626
